MNXR183195: spheroidene,reduced-ferredoxin:oxygen oxidoreductase (spheroiden-2-one-forming)

Reaction: a reduced ferredoxin [iron-sulfur] cluster + spheroidene + O2 = an oxidized ferredoxin [iron-sulfur] cluster + spheroiden-2-one + H2O
Not balanced or not checked.
Compounds:
- a reduced ferredoxin [iron-sulfur] cluster (MNXM169; metacycM:Reduced-ferredoxins), Fe2S2*8, charge 1, SMILES [*][*][Fe+2]1([*][*])[S-2][Fe+3]([*][*])([*][*])[S-2]1
- spheroidene (MNXM2433; chebi:35330), C41H60O, charge 0, SMILES COC(C)(C)C/C=C/C(C)=C/C=C/C(C)=C/C=C/C(C)=C/C=C/C=C(C)/C=C/C=C(\C)CC/C=C(\C)CCC=C(C)C
- O2 (MNXM735438; chebi:15379), O2, charge 0, SMILES O=O
- an oxidized ferredoxin [iron-sulfur] cluster (MNXM178; metacycM:Oxidized-ferredoxins), Fe2S2*8, charge 2, SMILES [*][*][Fe+3]1([*][*])[S-2][Fe+3]([*][*])([*][*])[S-2]1
- spheroiden-2-one (MNXM6437; chebi:62480), C41H58O2, charge 0, SMILES COC(C)(C)C(=O)/C=C/C(C)=C/C=C/C(C)=C/C=C/C(C)=C/C=C/C=C(C)/C=C/C=C(\C)CC/C=C(\C)CCC=C(C)C
- H2O (WATER; mnx:WATER), H2O, charge 0, SMILES [H]O[H]

The same reaction in each source database:
- ModelSEED rxn39820 (spheroidene,reduced-ferredoxin:oxygen oxidoreductase (spheroiden-2-one-forming)): O2 + Reducedferredoxin + Spheroidene = H2O + Oxidizedferredoxin + Spheroidenone
